A human signalling or metabolic network element (an asterisk marks a variant)

## Definition
C3b -- (CFI+KCP) -> iC3b -- (CFI+KCP) -> C3dg

## Steps
Step 1: C3b (Complement component 3b) is converted or moved to iC3b (Complement iC3b) by (CFI+KCP) (CFI+ORF4).
Step 2: iC3b is converted or moved to C3dg (Complement component 3dg) by (CFI+KCP).

## Perturbants
- K21649 (KCP)  ORF4; KSHV complement control protein

## Metabolites
- Complement component 3b (C22533)
- Complement iC3b (C22535)
- Complement component 3dg (C22536)

## Genes
- CFI; complement factor I (GeneID 3426)

The network described above: KSHV Kaposin to alternative pathway of complement cascade, C3b breakdown
KEGG network element N01528, Homo sapiens
Type: Pathogen

## Network maps
- Complement cascade (nt06513)

## Pathways
- Kaposi sarcoma-associated herpesvirus infection (hsa05167)

## Diseases
- Kaposi sarcoma (H00041)

## References
- Mark L et al. Kaposi's sarcoma-associated herpes virus complement control protein: KCP--complement inhibition and more. Mol Immunol 44:11-22 (2007) doi:10.1016/j.molimm.2006.06.018
- Spiller OB et al. Functional activity of the complement regulator encoded by Kaposi's sarcoma-associated herpesvirus. J Biol Chem 278:9283-9 (2003) doi:10.1074/jbc.m211579200
